Tematropium methylsulfate (USAN)
KEGG drug D06061
Also called: Tematropium metilsulfate (INN)

Properties
* Formula: C20H28NO4. CH3SO4
* Exact mass: 457.1770
* Mol weight: 457.54

Efficacy
* Antiasthmatic, Muscarinic acetylcholine receptor antagonist

Pathways of the targets
* Neuroactive ligand-receptor interaction (hsa04080)
* Cholinergic synapse (hsa04725)

Classification
* Target-based classification of drugs > G Protein-coupled receptors > Rhodopsin family > Acetylcholine (muscarinic) > CHRM

Comment
* Atropine derivative

Cross-references
* CAS: 113932-41-5
* PubChem: 47207719
* LigandBox: D06061
* NIKKAJI: J561.980G J562.000G
